Mutual regulation between chicken telomerase reverse transcriptase and the Wnt/Beta-catenin signalling pathway inhibits apoptosis and promotes the replication of ALV-J in LMH cells
Mutual regulation between chicken telomerase reverse transcriptase and the Wnt/β-catenin signalling pathway inhibits apoptosis and promotes the replication of ALV-J in LMH cells. Yong Xiang, et al. Vet Res. 2021;52:110. PMC8375160, F10

Schematic diagram of the mutual regulation mechanism between chTERT and the Wnt/β-catenin signalling pathway.

Text mining of the figure suggests these Homo sapiens genes: CTNNB1, TCF4, HLA-DRB1, BAX
